One subsystem of Casini2022 - genome scale metabolic model (iMTD22IC) of Methanothermobacter thermautotrophicus Delta H (BioModels MODEL2211290001), a genome-scale metabolic model of Methanothermobacter thermautotrophicus str. Delta H: 3 reactions and 4 genes.

reaction | equation | compartment | EC | gene rule | PMID
Unknown Propionate transporter | Propanoate, Propionate [extracellular] <=> Propanoate, Propionate [cytosol] | several | - | - | -
Propionate--CoA ligase (Acetyl-CoA synthase (propionate)) | ATP + Coenzyme A, CoA-SH + Propanoate, Propionate => AMP + Propanoyl-CoA, Propionyl-CoA + Diphosphate + Intracellular proton, H+_c | cytosol | 6.2.1.17 | ISG35_03045 or ISG35_07685 | -
2-oxobutyrate synthase | Propanoyl-CoA, Propionyl-CoA + reduced ferredoxin + Intracellular proton, H+_c + carbon dioxide <=> Coenzyme A, CoA-SH + 2-Oxobutanoate, 2-Oxobutyrate, 2-ketobutyric acid + oxidized ferredoxin | cytosol | - | ISG35_02480 and ISG35_02485 | -

Genes: ISG35_03045, ISG35_07685, ISG35_02480, ISG35_02485

Subsystem: Amino Acids (Isoleucine IV)